diisononyl 1,2-cyclohexanedicarboxylic acid
Homo sapiens, Comparative Toxicogenomics Database, MeSH C558012

Diisononyl 1,2-cyclohexanedicarboxylic acid metabolite results in increased activity of protein:
- ESR1, ESR2, PPARA (PMID 29421333)

Diisononyl 1,2-cyclohexanedicarboxylic acid affects the expression of:
- MIR19A (PMID 30481674)

Interactions in context:
- diisononyl 1,2-cyclohexanedicarboxylic acid metabolite promotes the reaction [Dihydrotestosterone results in increased activity of AR protein] (PMID 29421333)
- diisononyl 1,2-cyclohexanedicarboxylic acid inhibits the reaction [Estradiol results in increased activity of ESR1 protein] (PMID 29421333)
- diisononyl 1,2-cyclohexanedicarboxylic acid metabolite affects the reaction [Estradiol results in increased activity of ESR1 protein] (PMID 29421333)
- diisononyl 1,2-cyclohexanedicarboxylic acid metabolite inhibits the reaction [Estradiol results in increased activity of ESR1 protein] (PMID 29421333)
- diisononyl 1,2-cyclohexanedicarboxylic acid metabolite promotes the reaction [Estradiol results in increased activity of ESR1 protein] (PMID 29421333)
- diisononyl 1,2-cyclohexanedicarboxylic acid inhibits the reaction [Estradiol results in increased activity of ESR2 protein] (PMID 29421333)
- diisononyl 1,2-cyclohexanedicarboxylic acid metabolite inhibits the reaction [Estradiol results in increased activity of ESR2 protein] (PMID 29421333)

Effects on cell and tissue processes:
- diisononyl 1,2-cyclohexanedicarboxylic acid results in increased lipid droplet formation, in Hep G2 Cells (PMID 39778647)
- [diisononyl 1,2-cyclohexanedicarboxylic acid affects miRNA transport] which results in increased secretion of MIR19A, in Follicular Fluid, Extracellular Vesicles (PMID 30481674)
- [diisononyl 1,2-cyclohexanedicarboxylic acid results in increased abundance of cyclohexane-1,2-dicarboxylic acid monohydroxy isononyl ester] which affects regulation of ncRNA transcription, in Semen, Extracellular Vesicles (PMID 37003585)
